LKB1
Mus musculus, iPTMnet

Note: the organism is that of the substrates

Substrates (phosphorylation sites) (5):
- Brsk1 (BR serine/threonine kinase 1): T189 (UniProt); PMID 17482548
- Brsk2 (BR serine/threonine kinase 2): T175 (UniProt); PMID 17482548
- Prkaa1 (protein kinase, AMP-activated, alpha 1 catalytic subunit): T183 (UniProt); PMID 15980064
- Prkaa2 (protein kinase, AMP-activated, alpha 2 catalytic subunit): T172 (UniProt); PMID 15980064
- Sik1 (salt inducible kinase 1): T182 (UniProt); PMID 16817901
